Lgr4 Regulates Oviductal Epithelial Secretion Through the WNT Signaling Pathway
Lgr4 Regulates Oviductal Epithelial Secretion Through the WNT Signaling Pathway. Xue Tan, et al. Front Cell Dev Biol. 2021;9:666303. PMC8497904, F6

Model depicting the molecular mechanisms of LGR4 mediated WNT signaling that activates the transcription factor NR5A2 to bind on the promoters of the steroidogenic genes, Cyp11a1 and Hsd3b1.

Candidate Homo sapiens genes, from OCR of the figure and alias matching: LGR4, CTNNB1, NR5A2, CYP11A1, HSD3B1
